Type: protein
Organism: Homo sapiens

Curated causal relations that act on it:
- APC-c (complex: CDC27, CDC16, CDC26, ANAPC13, ANAPC1, ANAPC11, CDC23, ANAPC7, ANAPC5, ANAPC4, ANAPC2, ANAPC10) destabilizes [this protein] by polyubiquitination.
  Evidence (PMID 19240029; in vitro): S5a/Rpn10 is a ubiquitin (Ub)-binding protein that is a subunit of the 26S proteasome but also exists free in the cytosol. It binds poly-Ub chains through its two Ub-interacting motifs (UIMs). We discovered that, unlike typical substrates of Ub ligases (E3s), S5a can be ubiquitinated by all E3s tested including multimeric and monomeric Ring finger E3s (MuRF1, Siah2, Parkin, APC, and SCF(betaTRCP1)), the U-box E3, CHIP, and HECT domain E3s (E6AP and Nedd4) when assayed with UbcH5 or related Ub-conjugating enzymes.The short half-life of S5a presumably is because of the presence of the UIM domain and reflects the ubiquitination of free S5a by many E3s.
- NEDD4 (E3 ubiquitin-protein ligase NEDD4) destabilizes [this protein] by polyubiquitination.
  Evidence (PMID 19240029; in vitro): S5a/Rpn10 is a ubiquitin (Ub)-binding protein that is a subunit of the 26S proteasome but also exists free in the cytosol. It binds poly-Ub chains through its two Ub-interacting motifs (UIMs). We discovered that, unlike typical substrates of Ub ligases (E3s), S5a can be ubiquitinated by all E3s tested including multimeric and monomeric Ring finger E3s (MuRF1, Siah2, Parkin, APC, and SCF(betaTRCP1)), the U-box E3, CHIP, and HECT domain E3s (E6AP and Nedd4) when assayed with UbcH5 or related Ub-conjugating enzymes.The short half-life of S5a presumably is because of the presence of the UIM domain and reflects the ubiquitination of free S5a by many E3s.
- PRKN (E3 ubiquitin-protein ligase parkin) destabilizes [this protein] by polyubiquitination.
  Evidence (PMID 19240029; in vitro): S5a/Rpn10 is a ubiquitin (Ub)-binding protein that is a subunit of the 26S proteasome but also exists free in the cytosol. It binds poly-Ub chains through its two Ub-interacting motifs (UIMs). We discovered that, unlike typical substrates of Ub ligases (E3s), S5a can be ubiquitinated by all E3s tested including multimeric and monomeric Ring finger E3s (MuRF1, Siah2, Parkin, APC, and SCF(betaTRCP1)), the U-box E3, CHIP, and HECT domain E3s (E6AP and Nedd4) when assayed with UbcH5 or related Ub-conjugating enzymes.The short half-life of S5a presumably is because of the presence of the UIM domain and reflects the ubiquitination of free S5a by many E3s.
- SCF-betaTRCP (complex: SKP1, CUL1, BTRC) destabilizes [this protein] by polyubiquitination.
  Evidence (PMID 19240029; in vitro): S5a/Rpn10 is a ubiquitin (Ub)-binding protein that is a subunit of the 26S proteasome but also exists free in the cytosol. It binds poly-Ub chains through its two Ub-interacting motifs (UIMs). We discovered that, unlike typical substrates of Ub ligases (E3s), S5a can be ubiquitinated by all E3s tested including multimeric and monomeric Ring finger E3s (MuRF1, Siah2, Parkin, APC, and SCF(betaTRCP1)), the U-box E3, CHIP, and HECT domain E3s (E6AP and Nedd4) when assayed with UbcH5 or related Ub-conjugating enzymes.The short half-life of S5a presumably is because of the presence of the UIM domain and reflects the ubiquitination of free S5a by many E3s.
- SIAH2 (E3 ubiquitin-protein ligase SIAH2) destabilizes [this protein] by polyubiquitination.
  Evidence (PMID 19240029; in vitro): S5a/Rpn10 is a ubiquitin (Ub)-binding protein that is a subunit of the 26S proteasome but also exists free in the cytosol. It binds poly-Ub chains through its two Ub-interacting motifs (UIMs). We discovered that, unlike typical substrates of Ub ligases (E3s), S5a can be ubiquitinated by all E3s tested including multimeric and monomeric Ring finger E3s (MuRF1, Siah2, Parkin, APC, and SCF(betaTRCP1)), the U-box E3, CHIP, and HECT domain E3s (E6AP and Nedd4) when assayed with UbcH5 or related Ub-conjugating enzymes.The short half-life of S5a presumably is because of the presence of the UIM domain and reflects the ubiquitination of free S5a by many E3s.
- STUB1 (E3 ubiquitin-protein ligase CHIP) destabilizes [this protein] by polyubiquitination.
  Evidence (PMID 19240029; in vitro): S5a/Rpn10 is a ubiquitin (Ub)-binding protein that is a subunit of the 26S proteasome but also exists free in the cytosol. It binds poly-Ub chains through its two Ub-interacting motifs (UIMs). We discovered that, unlike typical substrates of Ub ligases (E3s), S5a can be ubiquitinated by all E3s tested including multimeric and monomeric Ring finger E3s (MuRF1, Siah2, Parkin, APC, and SCF(betaTRCP1)), the U-box E3, CHIP, and HECT domain E3s (E6AP and Nedd4) when assayed with UbcH5 or related Ub-conjugating enzymes.The short half-life of S5a presumably is because of the presence of the UIM domain and reflects the ubiquitination of free S5a by many E3s.
- TRIM63 (E3 ubiquitin-protein ligase TRIM63) destabilizes [this protein] by polyubiquitination at Lys365 (SLASQATkDGKKDKK), Lys262 (DSDDALLkMTISQQE), Lys74 (DTGRILSkLHTVQPK), Lys122 (SPVEDNEkDLVKLAK).
  Evidence (PMID 19240029; in vitro): S5a/Rpn10 is a ubiquitin (Ub)-binding protein that is a subunit of the 26S proteasome but also exists free in the cytosol. It binds poly-Ub chains through its two Ub-interacting motifs (UIMs). We discovered that, unlike typical substrates of Ub ligases (E3s), S5a can be ubiquitinated by all E3s tested including multimeric and monomeric Ring finger E3s (MuRF1, Siah2, Parkin, APC, and SCF(betaTRCP1)), the U-box E3, CHIP, and HECT domain E3s (E6AP and Nedd4) when assayed with UbcH5 or related Ub-conjugating enzymes.The short half-life of S5a presumably is because of the presence of the UIM domain and reflects the ubiquitination of free S5a by many E3s. Surprisingly, the same four Lys residues on S5a, Lys-74, Lys-122, Lys-262, and Lys-365 were ubiquitinated by MuRF1 and E6AP (Fig. 10).
- UBE3A (Ubiquitin-protein ligase E3A) destabilizes [this protein] by polyubiquitination at Lys365 (SLASQATkDGKKDKK), Lys126 (DNEKDLVkLAKRLKK), Lys74 (DTGRILSkLHTVQPK), Lys262 (DSDDALLkMTISQQE), Lys122 (SPVEDNEkDLVKLAK), Lys135 (AKRLKKEkVNVDIIN).
  Evidence (PMID 19240029; in vitro): S5a/Rpn10 is a ubiquitin (Ub)-binding protein that is a subunit of the 26S proteasome but also exists free in the cytosol. It binds poly-Ub chains through its two Ub-interacting motifs (UIMs). We discovered that, unlike typical substrates of Ub ligases (E3s), S5a can be ubiquitinated by all E3s tested including multimeric and monomeric Ring finger E3s (MuRF1, Siah2, Parkin, APC, and SCF(betaTRCP1)), the U-box E3, CHIP, and HECT domain E3s (E6AP and Nedd4) when assayed with UbcH5 or related Ub-conjugating enzymes.The short half-life of S5a presumably is because of the presence of the UIM domain and reflects the ubiquitination of free S5a by many E3s. Surprisingly, the same four Lys residues on S5a, Lys-74, Lys-122, Lys-262, and Lys-365 were ubiquitinated by MuRF1 and E6AP (Fig. 10). Two additional Lys residues (Lys-126 and -135) were ubiquitinated by E6AP.

Regulated entity: PSMD4
Identifier: P55036
Protein name: 26S proteasome non-ATPase regulatory subunit 4